adenosine diphosphate-ferric chelate
Rattus norvegicus, Comparative Toxicogenomics Database, MeSH C029936

Interactions in context:
- DLD protein results in increased reduction of adenosine diphosphate-ferric chelate (PMID 1454754)

Effects on cell and tissue processes:
- Catechin inhibits the reaction [[NADP co-treated with adenosine diphosphate-ferric chelate] results in increased lipid oxidation], in Microsomes, Liver (PMID 12738181)
- Catechin inhibits the reaction [[[NADP co-treated with adenosine diphosphate-ferric chelate] results in increased lipid oxidation] which results in increased abundance of Thiobarbituric Acid Reactive Substances], in Microsomes, Liver (PMID 12738181)
- Luteolin inhibits the reaction [[NADP co-treated with adenosine diphosphate-ferric chelate] results in increased lipid oxidation], in Microsomes, Liver (PMID 12738181)
- Luteolin inhibits the reaction [[[NADP co-treated with adenosine diphosphate-ferric chelate] results in increased lipid oxidation] which results in increased abundance of Thiobarbituric Acid Reactive Substances], in Microsomes, Liver (PMID 12738181)
- [NADP co-treated with adenosine diphosphate-ferric chelate] results in increased lipid oxidation, in Microsomes, Liver (PMID 12738181)
- [[NADP co-treated with adenosine diphosphate-ferric chelate] results in increased lipid oxidation] which results in increased abundance of Thiobarbituric Acid Reactive Substances, in Microsomes, Liver (PMID 12738181)
- Quercetin inhibits the reaction [[NADP co-treated with adenosine diphosphate-ferric chelate] results in increased lipid oxidation], in Microsomes, Liver (PMID 12738181)
- Quercetin inhibits the reaction [[[NADP co-treated with adenosine diphosphate-ferric chelate] results in increased lipid oxidation] which results in increased abundance of Thiobarbituric Acid Reactive Substances], in Microsomes, Liver (PMID 12738181)
- taxifolin inhibits the reaction [[NADP co-treated with adenosine diphosphate-ferric chelate] results in increased lipid oxidation], in Microsomes, Liver (PMID 12738181)
- taxifolin inhibits the reaction [[[NADP co-treated with adenosine diphosphate-ferric chelate] results in increased lipid oxidation] which results in increased abundance of Thiobarbituric Acid Reactive Substances], in Microsomes, Liver (PMID 12738181)
- adenosine diphosphate-ferric chelate results in increased membrane lipid catabolic process, in Epidermis, Microsomes (PMID 6619568)
- adenosine diphosphate-ferric chelate results in increased membrane lipid catabolic process, in Liver, Microsomes (PMID 6331320)
- adenosine diphosphate-ferric chelate results in increased membrane lipid catabolic process, in Microsomes, Liver (PMID 1966787)
- adenosine diphosphate-ferric chelate results in increased membrane lipid catabolic process, in Mitochondria, Liver (PMID 11082437)
- [Ascorbic Acid co-treated with adenosine diphosphate-ferric chelate] results in increased membrane lipid catabolic process, in Epidermis, Microsomes (PMID 6619568)
- Atenolol inhibits the reaction [[NADP co-treated with adenosine diphosphate-ferric chelate] results in increased membrane lipid catabolic process], in Microsomes, Liver (PMID 7767939)
- BM 910228 inhibits the reaction [adenosine diphosphate-ferric chelate results in increased membrane lipid catabolic process], in Mitochondria, Liver (PMID 11082437)
- Carvedilol inhibits the reaction [adenosine diphosphate-ferric chelate results in increased membrane lipid catabolic process], in Mitochondria, Liver (PMID 11082437)
- CAT inhibits the reaction [adenosine diphosphate-ferric chelate results in increased membrane lipid catabolic process], in Epidermis, Microsomes (PMID 6619568)
- Deferoxamine inhibits the reaction [adenosine diphosphate-ferric chelate results in increased membrane lipid catabolic process], in Liver, Microsomes (PMID 6331320)
- [DLD protein co-treated with adenosine diphosphate-ferric chelate] results in increased membrane lipid catabolic process, in Erythrocytes, Cell Membrane (PMID 1454754)
- Glutathione promotes the reaction [[NADP co-treated with adenosine diphosphate-ferric chelate] results in increased membrane lipid catabolic process], in Epidermis, Microsomes (PMID 6619568)
- Metoprolol inhibits the reaction [[NADP co-treated with adenosine diphosphate-ferric chelate] results in increased membrane lipid catabolic process], in Microsomes, Liver (PMID 7767939)
- [NAD co-treated with adenosine diphosphate-ferric chelate] results in increased membrane lipid catabolic process, in Heart, Submitochondrial Particles (PMID 7548029)
- [NAD co-treated with adenosine diphosphate-ferric chelate] results in increased membrane lipid catabolic process, in Muscle, Skeletal, Submitochondrial Particles (PMID 7548029)
- [NAD co-treated with adenosine diphosphate-ferric chelate] results in increased membrane lipid catabolic process, in Liver, Submitochondrial Particles (PMID 7548029)
- [NADP co-treated with adenosine diphosphate-ferric chelate] results in increased membrane lipid catabolic process, in Epidermis, Microsomes (PMID 6619568)
- [NADP co-treated with adenosine diphosphate-ferric chelate] results in increased membrane lipid catabolic process, in Heart, Submitochondrial Particles (PMID 7548029)
- [NADP co-treated with adenosine diphosphate-ferric chelate] results in increased membrane lipid catabolic process, in Muscle, Skeletal, Submitochondrial Particles (PMID 7548029)
- [NADP co-treated with adenosine diphosphate-ferric chelate] results in increased membrane lipid catabolic process, in Liver, Submitochondrial Particles (PMID 7548029)
- [NADP co-treated with adenosine diphosphate-ferric chelate] results in increased membrane lipid catabolic process, in Microsomes, Liver (PMID 7767939)
- Phytic Acid inhibits the reaction [[Xanthine co-treated with XDH protein co-treated with adenosine diphosphate-ferric chelate] results in increased membrane lipid catabolic process], in Microsomes, Liver (PMID 14738912)
- Pindolol inhibits the reaction [[NADP co-treated with adenosine diphosphate-ferric chelate] results in increased membrane lipid catabolic process], in Microsomes, Liver (PMID 7767939)
- Propranolol inhibits the reaction [[NADP co-treated with adenosine diphosphate-ferric chelate] results in increased membrane lipid catabolic process], in Microsomes, Liver (PMID 7767939)
- Razoxane analog inhibits the reaction [adenosine diphosphate-ferric chelate results in increased membrane lipid catabolic process], in Microsomes, Liver (PMID 1966787)
- SB 211475 inhibits the reaction [adenosine diphosphate-ferric chelate results in increased membrane lipid catabolic process], in Mitochondria, Liver (PMID 11082437)
- Superoxides inhibits the reaction [[Xanthine co-treated with XDH protein co-treated with adenosine diphosphate-ferric chelate] results in increased membrane lipid catabolic process], in Microsomes, Liver (PMID 14738912)
- [Xanthine co-treated with XDH protein co-treated with adenosine diphosphate-ferric chelate] results in increased membrane lipid catabolic process, in Microsomes, Liver (PMID 14738912)
- XDH promotes the reaction [adenosine diphosphate-ferric chelate results in increased membrane lipid catabolic process], in Epidermis, Microsomes (PMID 6619568)
